Organism: Homo sapiens
Source: CollecTRI2
Regulator class: DNA-binding transcription factor
Content: signed links from curated resources and from text mining of abstracts (ExTRI2); counts in brackets are statements of an increase or a decrease

Activated targets (15):
- ACTA1 (actin alpha 1, skeletal muscle): ExTRI2; PMID 37099809
- CDH11 (cadherin 11): ExTRI2 (7 up, 0 down); PMID 24810778, 29296180, 22593800, 21077158
- COL1A1 (collagen type I alpha 1 chain): ExTRI2; PMID 37099809
- FMR1 (fragile X messenger ribonucleoprotein 1): ExTRI2; PMID 34017077
- KDM1A (lysine demethylase 1A): ExTRI2 (3 up, 0 down); PMID 32246725
- MDM2 (MDM2 proto-oncogene): ExTRI2; PMID 34017077
- MGP (matrix Gla protein): ExTRI2 (2 up, 0 down); PMID 31264274
- MMP9 (matrix metallopeptidase 9): ExTRI2; PMID 27651160, 20126390
- PCNA (proliferating cell nuclear antigen): ExTRI2, GEREDB (2 up, 0 down); PMID 20097160
- SMAD2 (SMAD family member 2): ExTRI2; PMID 32877504
- SMAD3 (SMAD family member 3): ExTRI2; PMID 32877504
- SOX9 (SRY-box transcription factor 9): ExTRI2; PMID 32631410
- TGFB1 (transforming growth factor beta 1): ExTRI2 (4 up, 0 down); PMID 29367650, 37099809
- WNT3A (Wnt family member 3A): ExTRI2; PMID 20126390
- ZNF804A (zinc finger protein 804A): ExTRI2; PMID 20508826

Repressed targets (18):
- RUNX2 (RUNX family transcription factor 2): ExTRI2; PMID 32246725
- CDH1 (cadherin 1): ExTRI2 (0 up, 2 down); PMID 31202850
- KLK3 (kallikrein related peptidase 3): ExTRI2; PMID 21047772
- APP (amyloid beta precursor protein): ExTRI2; PMID 1349171
- CDH2 (cadherin 2): ExTRI2; PMID 38026218
- EMB (embigin): ExTRI2; PMID 26090721
- SPP1 (secreted phosphoprotein 1): ExTRI2, TFactS (3 up, 3 down); PMID 37670969, 15842175, 10625647, 15699330, 21294585, 11120606, 14672939, 21077158
- LINC01013 (long independently transcribed non-coding RNA 1013): ExTRI2 (1 up, 2 down); PMID 32631410
- LLGL1 (LLGL scribble cell polarity complex component 1): ExTRI2, NTNU Curated (0 up, 5 down); PMID 21773674, 8565641
- SP7 (Sp7 transcription factor): ExTRI2; PMID 32246725
- TNFRSF11B (TNF receptor superfamily member 11b): ExTRI2, TRRUST, TFactS, DoRothEA_A; PMID 11139569, 14672939
- PLAGL1 (PLAG1 like zinc finger 1): ExTRI2; PMID 26763553
- NKD2 (NKD inhibitor of Wnt signaling pathway 2): ExTRI2, NTNU Curated (1 up, 2 down); PMID 17094106
- CEBPB (CCAAT enhancer binding protein beta): ExTRI2; PMID 22545021
- AR (androgen receptor): GEREDB; PMID 14522913
- DSPP (dentin sialophosphoprotein): ExTRI2; PMID 32246725
- SMAD6 (SMAD family member 6): ExTRI2, GEREDB (0 up, 5 down); PMID 20016939
- DMP1 (dentin matrix acidic phosphoprotein 1): ExTRI2; PMID 32246725

Targets with no sign in the literature, given a positive sign by the database's default rules (14):
- DST (dystonin): ExTRI2, GEREDB; PMID 10504454, 10888842
- NCAM1 (neural cell adhesion molecule 1): GEREDB; PMID 8754282
- FGF8 (fibroblast growth factor 8): ExTRI2; PMID 20126390
- SGPP1 (sphingosine-1-phosphate phosphatase 1): TFactS
- TAPT1 (transmembrane anterior posterior transformation 1): ExTRI2; PMID 17151244
- FGF10 (fibroblast growth factor 10): ExTRI2; PMID 26459221, 20126390
- ISL1 (ISL LIM homeobox 1): ExTRI2; PMID 15753214
- NOS3 (nitric oxide synthase 3): ExTRI2; PMID 20126390
- AKT1 (AKT serine/threonine kinase 1): ExTRI2; PMID 37670969
- CNN1 (calponin 1): ExTRI2; PMID 21077158
- MMP13 (matrix metallopeptidase 13): ExTRI2; PMID 20126390
- BMP4 (bone morphogenetic protein 4): ExTRI2; PMID 20126390
- RARB (retinoic acid receptor beta): ExTRI2; PMID 15753214
- TBX3 (T-box transcription factor 3): ExTRI2; PMID 26459221

Regulator: HOXC8 (homeobox C8)
